A biochemical reaction

Equation:
(R)-Mevalonate + CoA + 2 NADP+ <=> (S)-3-Hydroxy-3-methylglutaryl-CoA + 2 NADPH + 2 H+

Compounds:
- NADPH (C00005, C21H30N7O17P3)
- NADP+ (C00006, C21H29N7O17P3)
- CoA (C00010, C21H36N7O16P3S)
- H+ (C00080, H)
- (S)-3-Hydroxy-3-methylglutaryl-CoA (C00356, C27H44N7O20P3S)
- (R)-Mevalonate (C00418, C6H12O4)

Substrate-product pairs:
- NADPH / NADP+ (RC00001)
- CoA / (S)-3-Hydroxy-3-methylglutaryl-CoA (RC00004)
- (S)-3-Hydroxy-3-methylglutaryl-CoA / (R)-Mevalonate (RC00644)

Pathways:
- Terpenoid backbone biosynthesis (map00900)
- Metabolic pathways (map01100)
- Biosynthesis of secondary metabolites (map01110)

Modules:
- C5 isoprenoid biosynthesis, mevalonate pathway (M00095)
- C5 isoprenoid biosynthesis, mevalonate pathway, archaea (M00849)

This reaction is (R)-mevalonate:NADP+ oxidoreductase (CoA acylating).
KEGG reaction R02082

Enzymes:
- hydroxymethylglutaryl-CoA reductase (NADPH) (EC 1.1.1.34)

Orthologs:
- hydroxymethylglutaryl-CoA reductase (NADPH) (HMGCR, K00021): human HMGCR; budding yeast HMG2, HMG1; Arabidopsis HMG1, HMG2

Cross-references:
- RHEA: 15992
